One subsystem of rhto, a genome-scale metabolic model of Rhodotorula toruloides: 8 reactions and 2 genes.

1. phosphatidylinositol 3-kinase (1-16:0, 2-16:1), vacuolar membrane, EC 2.7.1.137, 2.7.11.1
   1-phosphatidyl-1D-myo-inositol (1-16:0, 2-16:1) + ATP -> H+ + ADP + 1-phosphatidyl-1D-myo-inositol 3-phosphate (1-16:0, 2-16:1)  (vacuolar membrane)
   Genes: RHTO_00351 and RHTO_02082
   Note: Included by getModelFromHomology

2. phosphatidylinositol 3-kinase (1-16:1, 2-16:1), vacuolar membrane, EC 2.7.1.137, 2.7.11.1
   ATP + 1-phosphatidyl-1D-myo-inositol (1-16:1, 2-16:1) -> H+ + ADP + 1-phosphatidyl-1D-myo-inositol 3-phosphate (1-16:1, 2-16:1)  (vacuolar membrane)
   Genes: RHTO_00351 and RHTO_02082
   Note: Included by getModelFromHomology

3. phosphatidylinositol 3-kinase (1-18:0, 2-16:1), vacuolar membrane, EC 2.7.1.137, 2.7.11.1
   ATP + 1-phosphatidyl-1D-myo-inositol (1-18:0, 2-16:1) -> H+ + ADP + 1-phosphatidyl-1D-myo-inositol 3-phosphate (1-18:0, 2-16:1)  (vacuolar membrane)
   Genes: RHTO_00351 and RHTO_02082
   Note: Included by getModelFromHomology

4. phosphatidylinositol 3-kinase (1-18:1, 2-16:1), vacuolar membrane, EC 2.7.1.137, 2.7.11.1
   ATP + 1-phosphatidyl-1D-myo-inositol (1-18:1, 2-16:1) -> H+ + ADP + 1-phosphatidyl-1D-myo-inositol 3-phosphate (1-18:1, 2-16:1)  (vacuolar membrane)
   Genes: RHTO_00351 and RHTO_02082
   Note: Included by getModelFromHomology

5. phosphatidylinositol 3-kinase (1-16:0, 2-18:1), vacuolar membrane, EC 2.7.1.137, 2.7.11.1
   ATP + 1-phosphatidyl-1D-myo-inositol (1-16:0, 2-18:1) -> H+ + ADP + 1-phosphatidyl-1D-myo-inositol 3-phosphate (1-16:0, 2-18:1)  (vacuolar membrane)
   Genes: RHTO_00351 and RHTO_02082
   Note: Included by getModelFromHomology

6. phosphatidylinositol 3-kinase (1-16:1, 2-18:1), vacuolar membrane, EC 2.7.1.137, 2.7.11.1
   ATP + 1-phosphatidyl-1D-myo-inositol (1-16:1, 2-18:1) -> H+ + ADP + 1-phosphatidyl-1D-myo-inositol 3-phosphate (1-16:1, 2-18:1)  (vacuolar membrane)
   Genes: RHTO_00351 and RHTO_02082
   Note: Included by getModelFromHomology

7. phosphatidylinositol 3-kinase (1-18:0, 2-18:1), vacuolar membrane, EC 2.7.1.137, 2.7.11.1
   ATP + 1-phosphatidyl-1D-myo-inositol (1-18:0, 2-18:1) -> H+ + ADP + 1-phosphatidyl-1D-myo-inositol 3-phosphate (1-18:0, 2-18:1)  (vacuolar membrane)
   Genes: RHTO_00351 and RHTO_02082
   Note: Included by getModelFromHomology

8. phosphatidylinositol 3-kinase (1-18:1, 2-18:1), vacuolar membrane, EC 2.7.1.137, 2.7.11.1
   ATP + 1-phosphatidyl-1D-myo-inositol (1-18:1, 2-18:1) -> H+ + ADP + 1-phosphatidyl-1D-myo-inositol 3-phosphate (1-18:1, 2-18:1)  (vacuolar membrane)
   Genes: RHTO_00351 and RHTO_02082
   Note: Included by getModelFromHomology

Genes: RHTO_00351, RHTO_02082

Subsystem: Autophagy - other